# Trafficking

Organism: Mus musculus
Source: MitoCarta3.0 (Rath et al. 2021, PMID:33174596)

Members (7):
- Rhot1 (ras homolog family member T1): (outer membrane)
- Rhot2 (ras homolog family member T2): (outer membrane)
- Armc10 (armadillo repeat containing 10): (outer membrane)
- Myo19 (myosin XIX): (outer membrane)
- Armcx1 (armadillo repeat containing, X-linked 1): (outer membrane)
- Mgarp (mitochondria localized glutamic acid rich protein): (membrane)
- Armcx3 (armadillo repeat containing, X-linked 3): (outer membrane)

Parent terms: is a Mitochondrial dynamics and surveillance
